Text mining of the figure suggests these Homo sapiens genes: FGFR4, FGF19, KLB

Caption: Intestinal BA uptake has direct and indirect impact on hepatic BA homeostasis. FXR is expressed in ileal enterocytes and hepatocytes. BAs are agonists of the FXR, which modulates gene transcription acting in concert with another nuclear receptor, the retinoid X receptor α (RXRα). BAs exit the enterocyte via the OSTα/β transporter. Sensing of the enterocyte BA pool by FXR affects the liver by way of the endocrine factor FGF19. FGF19 is released to the portal circulation, binds to FGF receptor 4 in hepatocytes, and in a manner that involves biochemical interaction with klotho β, results in downregulation of CYP7A1. This results in inhibition of the classical BA synthetic pathway, both by SHP induction and possibly other pathways. In hepatocytes FXR increases expression of the BSEP and downregulates the expression of NTCP and CYP7A. Since NTCP and BSEP mediate BA uptake from blood and export to bile in hepatocytes and CYP7A catalyzes the limitingrate step in the classical BA biosynthetic pathway, this leads to reduced BA uptake, decreased synthesis and enhanced export to bile.BA: Bile acid; BSEP: Bile salt export pump; FXR: Farnesoid X receptor; NICP: Na+/taurocholate co-transporting polypeptide transporter; SHP: Small heterodimer partner.Reproduced with permission [].
Paper: Advances in understanding of bile acid diarrhea. Michael Camilleri. Expert Rev Gastroenterol Hepatol. ;8(1):49-61. PMC4211077, F2
Pathway figure: Advances in understanding of bile acid diarrhea
